Relations of Homo sapiens ZNF616 in Comparative Toxicogenomics Database, through Pathway Commons
This database curates links between chemicals and genes. Its gene-to-gene pairs are inferred by rule, often only because both genes are linked to the same chemical, so the cited papers may not show a direct effect.

ZNF616 has its expression controlled by NOG [PMID 27188386].
ZNF616 has its state changed by AQP7 [PMID 11972053, 32406909]; AQP9 [PMID 11972053, 19341753, 32406909]; AS3MT [PMID 28537708, 32406909]; CTSL [PMID 23968587, 32406909]; GSTO1 [PMID 16930657, 32406909]; PNP [PMID 12928150, 19248796, 32406909]; SLCO1B1 [PMID 16479312, 32406909].
ZNF616 is affected by 17beta-estradiol [PMID 22574217]; Aflatoxin B2 alpha [PMID 30157460]; Resveratrol [PMID 23557933]; aflatoxin B1 [PMID 30157460]; all-trans-retinoic acid [PMID 21934132]; arsenite(3-) [PMID 32406909]; benzo[a]pyrene [PMID 27901495]; bisphenol A [PMID 25047013, 31601247]; butanal [PMID 26079696]; cisplatin [PMID 27392435]; copper(II) sulfate [PMID 19549813]; disodium selenite [PMID 18175754]; dorsomorphin [PMID 27188386]; endosulfan [PMID 26615145]; fulvestrant [PMID 31601247]; iron dichloride [PMID 35984750]; methylmercury chloride [PMID 28001369]; nickel atom [PMID 23195993]; paracetamol [PMID 22230336, 26690555]; phenylmercury acetate [PMID 26272509, 27188386]; potassium chromate [PMID 22714537]; propanal [PMID 26079696]; sodium arsenite [PMID 34032870]; temozolomide [PMID 31758290]; torcetrapib [PMID 23228038].
ZNF616 is affected by valproic acid [PMID 23179753].
ZNF616 is in a complex with G3BP1.